a 5'-end dephospho-ribonucleoside-RNA (cpd42593) in ModelSEED biochemistry

Formed in:
- uridylyl-uridylyl-ribonucleotide-RNA <=> a 5'-end dephospho-ribonucleoside-RNA + a 3'-end uridylyl-2',3'-cyclophospho-uridine-RNA (rxn56382)
- H2O + a 5'-end 5'-monophospho-ribonucleoside-RNA <=> Phosphate + a 5'-end dephospho-ribonucleoside-RNA (rxn56392)
- a ribonucleotidyl-ribonucleotide-RNA <=> a 3'-end 2',3'-cyclophospho-ribonucleotide-RNA + a 5'-end dephospho-ribonucleoside-RNA (rxn56398)
- H2O + a ribonucleotidyl-ribonucleotide-RNA <=> H+ + a 3'-end 3'-phospho-ribonucleotide-RNA + a 5'-end dephospho-ribonucleoside-RNA (rxn56452)
Consumed in:
- ATP + a 5'-end dephospho-ribonucleoside-RNA <=> ADP + H+ + a 5'-end 5'-monophospho-ribonucleoside-RNA (rxn53728)
- GTP + a 3'-end 3'-phospho-ribonucleotide-RNA + a 5'-end dephospho-ribonucleoside-RNA <=> PPi + GMP + a ribonucleotidyl-ribonucleotide-RNA (rxn56458)
- H2O + GTP + a 3'-end 2',3'-cyclophospho-ribonucleotide-RNA + a 5'-end dephospho-ribonucleoside-RNA <=> PPi + H+ + GMP + a ribonucleotidyl-ribonucleotide-RNA (rxn56459)
- a 5'-end dephospho-ribonucleoside-RNA + a 3'-terminal ribonucleotide 3'-(5'-diphosphoguanosine)-RNA <=> H+ + GMP + a ribonucleotidyl-ribonucleotide-RNA (rxn56462)